Curated chemical-gene interactions, Comparative Toxicogenomics Database
Organism: Homo sapiens

Interactions in context:
- the compound promotes the reaction [Lipopolysaccharides results in increased secretion of CXCL8 protein] (PMID 15802305)
- the compound binds to and results in increased activity of HTR1A protein (PMID 14767715, 15482641, 17300168)
- N-(2-(4-(2-methoxyphenyl)-1-piperazinyl)ethyl)-N-(2-pyridinyl)cyclohexanecarboxamide analog inhibits the reaction [the compound binds to and results in increased activity of HTR1A protein] (PMID 21520940)
- the compound binds to and results in increased activity of HTR7 protein (PMID 15802305)
- the compound promotes the reaction [Lipopolysaccharides results in increased secretion of IL12B protein] (PMID 15802305)
- the compound promotes the reaction [Lipopolysaccharides results in increased secretion of IL1B protein] (PMID 15802305)
- the compound promotes the reaction [Lipopolysaccharides results in increased secretion of IL6 protein] (PMID 15802305)
- the compound inhibits the reaction [Lipopolysaccharides results in increased secretion of TNF protein] (PMID 15802305)

Compound: 8-Hydroxy-2-(di-n-propylamino)tetralin (MeSH D017371)
